Enzyme: soyasaponin III rhamnosyltransferase
EC 2.4.1.273
Class: Transferases > Glycosyltransferases > Hexosyltransferases
Systematic name: UDP-beta-L-rhamnose:soyasaponin III rhamnosyltransferase
Also called: UGT91H4; GmSGT3 (gene name); UDP-rhamnose:soyasaponin III rhamnosyltransferase

[Reaction]
  UDP-beta-L-rhamnose + soyasaponin III = UDP + soyasaponin I

[Reactions in KEGG]
  UDP-L-rhamnose + Soyasaponin III <=> UDP + Soyasaponin I (R09754)

[Substrates]
  UDP-beta-L-rhamnose; soyasaponin III

[Products]
  UDP; soyasaponin I

[Comment]
  Part of the biosynthetic pathway for soyasaponins.

[Orthologs]
  soyasaponin III rhamnosyltransferase (UGT91H4, K18823)

[History]
  EC 2.4.1.273 created 2011

[References]
  Shibuya M et al. Identification and characterization of glycosyltransferases involved in the biosynthesis of soyasaponin I in Glycine max. FEBS Lett 584:2258-64 (2010) PMID:20350545
